Memantine
Homo sapiens, Comparative Toxicogenomics Database, MeSH D008559

Memantine results in decreased expression of protein:
- BCL2, BIRC5, CCND1, MYC (PMID 29226720)

Memantine results in increased expression of protein:
- CASP3, CASP9, CDK4 (PMID 29226720)

Memantine affects the expression of protein:
- BAX (PMID 29226720)

Interactions in context:
- Memantine inhibits the reaction [benzo(e)pyrene results in increased activity of CASP3 protein] (PMID 19959636)
- Memantine inhibits the reaction [catechol results in increased activity of CASP3 protein] (PMID 20347921)
- Memantine inhibits the reaction [salsolinol results in increased activity of CASP3 protein] (PMID 17996985)
- Memantine inhibits the reaction [Staurosporine results in increased activity of CASP3 protein] (PMID 17996985)
- Memantine inhibits the reaction [benzo(e)pyrene results in increased activity of CASP7 protein] (PMID 19959636)
- Memantine inhibits the reaction [catechol results in increased activity of CASP7 protein] (PMID 20347921)

Effects on cell and tissue processes:
- Memantine inhibits the reaction [hydroquinone results in increased cell death], in Retinal Pigment Epithelium, Cell Line (PMID 28961056)
- Memantine inhibits the reaction [hydroquinone results in increased cell death], in Ependymoglial Cells, Cell Line (PMID 28961056)
- Memantine inhibits the reaction [hydroquinone results in decreased cellular metabolic process], in Retinal Pigment Epithelium, Cell Line (PMID 28961056)
- Memantine inhibits the reaction [hydroquinone results in decreased cellular metabolic process], in Ependymoglial Cells, Cell Line (PMID 28961056)
- Memantine results in decreased cellular metabolic process, in Prostate, Cell Line, Tumor (PMID 29226720)
- Memantine inhibits the reaction [[hydroquinone affects reactive oxygen species metabolic process] which results in increased abundance of Reactive Oxygen Species], in Retinal Pigment Epithelium, Cell Line (PMID 28961056)
- Memantine inhibits the reaction [[hydroquinone affects reactive oxygen species metabolic process] which results in increased abundance of Reactive Oxygen Species], in Ependymoglial Cells, Cell Line (PMID 28961056)
- Memantine affects the reaction [hydroquinone affects regulation of mitochondrial membrane potential], in Retinal Pigment Epithelium, Cell Line (PMID 28961056)
- Memantine affects the reaction [hydroquinone affects regulation of mitochondrial membrane potential], in Ependymoglial Cells, Cell Line (PMID 28961056)
